FBXO32: pathway-derived functional interactions
Reactome functional interaction network. Organism: Homo sapiens.

FBXO32 acts on [catalysis, same complex, shared input] UBE2A.
FBXO32 acts on and is acted on by [catalysis, same complex, shared input] CCDC22, COMMD1, CUL1, DCUN1D3, RBX1, RPS27A, SKP1, UBA52, UBB, UBC.
FBXO32 acts on and is acted on by [catalysis, shared input] BTRC, CCNF, DTX3L, FBXL12, FBXL13, FBXL14, FBXL15, FBXL16, FBXL18, FBXL19, FBXL20, FBXL21P, FBXL22, FBXL3, FBXL4, FBXL5, FBXL7, FBXL8, FBXO10, FBXO11, FBXO15, FBXO17, FBXO2, FBXO21, FBXO22, FBXO27, FBXO30, FBXO31, FBXO4, FBXO40, FBXO41, FBXO44, FBXO6, FBXO7, FBXO9, FBXW10, FBXW11, FBXW12, FBXW2, FBXW4, FBXW5, FBXW7, FBXW8, FBXW9, HECTD2, HERC5, HERC6, HUWE1, LMO7, LONRF1, MIB2, MYLIP, NEDD4L, RBBP6, RBCK1, RLIM, RNF114, RNF115, RNF144B, RNF19A, RNF19B, RNF213, RNF217, SIAH1, SIAH2, SKP2, SMURF2, SPSB1, TRIM21, TRIM36, TRIM69, TRIP12, UBR2, UNKL, WSB1, ZNRF1, ZNRF2.
FBXO32 is acted on by [catalysis, inhibition, same complex, shared input] DCUN1D1, NEDD8, UBE2M.
FBXO32 is acted on by [catalysis] COPS2, COPS3, COPS4, COPS5, COPS6, COPS7A, COPS7B, COPS8, GPS1.
FBXO32 is functionally linked, without direction, to [same complex, shared input] CAND1.